Pathway: tetrahydrofolate interconversion
Organism: Cutibacterium acnes (strain DSM 16379 / KPA171202) (Propionibacterium acnes)

Class: One-carbon metabolism

Member: Formate--tetrahydrofolate ligase, gene fhs (PPA0049), UniProt Q6ABS5, EC 6.3.4.3
  (6S)-5,6,7,8-tetrahydrofolate + formate + ATP = (6R)-10-formyltetrahydrofolate + ADP + phosphate [RHEA:20221]
  Evidence for the pathway: by sequence model
Member: Bifunctional protein FolD, gene folD (PPA1743), UniProt Q6A6Z2, EC 1.5.1.5, 3.5.4.9
  (6R)-5,10-methylene-5,6,7,8-tetrahydrofolate + NADP(+) = (6R)-5,10-methenyltetrahydrofolate + NADPH [RHEA:22812]
  (6R)-5,10-methenyltetrahydrofolate + H2O = (6R)-10-formyltetrahydrofolate + H(+) [RHEA:23700]
  Evidence for the pathway: by sequence model
Member: Serine hydroxymethyltransferase, gene glyA (PPA0369), UniProt Q6AAU3, EC 2.1.2.1
  (6R)-5,10-methylene-5,6,7,8-tetrahydrofolate + glycine + H2O = (6S)-5,6,7,8-tetrahydrofolate + L-serine [RHEA:15481]
  Cofactors: pyridoxal 5'-phosphate
  Location: Cytoplasm
  Evidence for the pathway: by sequence model
